Organism: Homo sapiens
Location: Cell membrane; Multi-pass membrane protein
General function: Involved in G-protein coupled receptor protein signaling pathway
Specific function: Receptor for gastrin releasing peptide (GRP). This receptor mediates its action by association with G proteins that activate a phosphatidylinositol-calcium second messenger system
Domains: 7tm_1 (PF00001)

Associated metabolites
Calcium; Gastrin-releasing peptide

Gene Ontology
Component: cell part; integral to membrane; intrinsic to membrane; membrane part
Function: bombesin receptor activity; neuropeptide receptor activity; peptide receptor activity, g-protein coupled; peptide receptor activity; molecular transducer activity; receptor activity; signal transducer activity
Process: cell surface receptor linked signaling pathway; g-protein coupled receptor protein signaling pathway; signaling pathway; signaling

References
PMID 14702039, PMID 15489334, PMID 1655761, PMID 11245983

Protein: Gastrin-releasing peptide receptor (gene GRPR, UniProt P30550, HMDBP07721); also called GRP-R, GRP-preferring bombesin receptor